Category: Colonic Neoplasms
Organism: Homo sapiens
Source: DisGeNet, disease

Members (140):
- A2M, ACTA2, ACTG2, ALDH1B1, ALOX5, APC, ASCL2, ATP7A, AXIN2, BAK1, BAP1, BAX, BCL2, BECN1, BIRC5, BRD4, CACNA2D1, CBR1, CCL20, CCND1, CCND2, CDKN1A, CKM, CP, CRYAB, CTNNB1, CXCL10, CYP26A1, DEFA5, DMBT1, DNMT1, DPYD, EGFR, EIF3I, EOMES, ERBB2, F5, FBP1, FOLR1, FZD2, GAP43, GAST, GCG, GSTM5, GUCY1A1, HES1, HMGCS2, HSPA2, HSPB1, ICAM1
- ID3, IFNG, IGF2, IGFBP1, IL1B, IL1RN, IL32, ITGA7, ITIH4, JUN, KCNH2, KDM1A, KDM5B, KRAS, LEF1, LEP, LGR5, LPL, LRG1, LTF, MAOB, MAP2K6, MCM2, MECOM, MEP1A, MKI67, MLH1, MMP12, MMP7, MMP9, MTHFR, MUTYH, MYC, NDRG2, NFKB1, NOS2, NOTCH1, NOX1, NOX4, ODC1, OXT, PARP4, PCNA, PCP4, PLCB1, POLB, PPARG, PRKN, PROM1, PTGS2
- PTP4A3, RCOR1, RECK, RELA, RFC1, RHOJ, RNF34, S100A4, S100A9, SERPINB5, SERTAD1, SH3KBP1, SLC16A1, SLC19A1, SLC22A1, SLC2A1, SLC5A8, SLCO1B3, SOD2, SPARC, SRC, STAT3, SULT1A1, TAGLN, TCF19, TCF7L2, TGFBR2, TNF, TNFRSF10A, TNFRSF9, TNFSF10, TP53, TPM3, TYMP, TYMS, UMPS, VEGFA, WT1, XAF1, YBX1